NAD salvage pathway V (PNC V cycle)

Organism: Saccharomyces cerevisiae S288C
Source: YeastPathways SGD 22.5

Identifier: PWY3O-4107
Synonyms: Preiss-Handler pathway
Pathway class: NAD Biosynthesis
Part of: superpathway of NAD biosynthesis
Linked pathways: β-nicotinate D-ribonucleotide -> NAD de novo biosynthesis II (from tryptophan) -> nicotinate riboside salvage pathway I; nicotinate -> nicotinate riboside salvage pathway II; nicotinamide -> nicotinamide riboside salvage pathway II; NAD+ -> NAD salvage pathway IV (from nicotinamide riboside)
References: PMID 11884393

Summary:
Nicotinamide adenine dinucleotide (NAD) is an essential cofactor for cellular redox reactions and energy metabolism. NAD also has been shown to be an important substrate in a variety of biological processes, including transcriptional regulation, DNA repair, calcium-dependent signaling pathways, calorie-restriction-mediated life-span extension and age-associated diseases [PMID 12736687, 12648681]. NAD appears to affect these processes by regulating the Sir2p family of NAD-dependent deacetylases (Sirtuins) [PMID 12648681]. 

There are a number of pathways for NAD biosynthesis. In yeast and most other organisms, the two major pathways are de novo synthesis of NAD (the de novo pathway) and regeneration of NAD from its nicotinamide degradation products (the NAD salvage pathway) [PMID 12972620, 12648681]. NAD is synthesized de novo from tryptophan via kynurenine [PMID 12972620]. In this pathway tryptophan is converted to nicotinic acid mononucleotide (NAMN) in 6 enzymatic steps (catalyzed by Bna1-2p, and Bna4-7p) and one non-enzymatic step [PMID 12972620]. At NAMN the de novo pathway converges with the NAD salvage pathway and the last two steps to NAD are shared [PMID 12972620, 12648681]. In the yeast NAD salvage pathway, the vitamin precursors nicotinamide and nicotinic acid are converted to NAMN, the point of convergence with the de novo pathway [PMID 12648681]. The steps from nicotinic acid to NAD were elucidated by Preiss and Handler and are sometimes referred to as the Preiss-Handler pathway [PMID 13416279, 13563526]. Yeast can also import extracellular nicotinic acid into the cell by the permease Tna1p and then convert it into NAD via the Preiss-Handler pathway [PMID 12648681].

There are four additional pathways for synthesizing NAD in yeast: two salvage pathways from the vitamin precursor nicotinamide riboside (NR) and two salvage pathways from nicotinic acid riboside (NaR) [PMID 15137942, 17482543, 17914902]. Three of these salvage pathways converge first with the NAD salvage pathway and then with the de novo pathway, while the fourth, the NR salvage pathway I, is independent of both of these pathways. In the NR salvage pathway I, NR is phosphorylated to nicotinamide mononucleotide by the kinase Nrk1p, and then adenylated to NAD by Nma1p or Nma2p [PMID 15137942]. Bacteria such as Haemophilus influenza that lack the enzymes of the de novo and Preiss-Handler pathway can synthesize NAD from NR and nicotinamide mononucleotide as well [PMID 15137942]. Humans also appear to have this NR salvage pathway [PMID 15137942]. Yeast have a second NR salvage pathway (NR salvage pathway II) that is independent of Nrk1p; in NR salvage pathway II NR is split into a ribosyl product and nicotinamide, which is subsequently converted to NAD via enzymes of the NAD salvage pathway and de novo pathway [PMID 17482543]. The initial steps in the two NaR salvage pathways are similar to those of the NR salvage pathways and are catalyzed by the same enzymes; Nrk1p catalyzes the first step in the NR and NaR salvage pathways I and Urh1p and Pnp1p catalyze the first steps of the NR and NaR salvage pathways II [PMID 17914902].

Reactions in order:
1. a [histone]-N6-acetyl-L-lysine + NAD+ + H2O => a [histone]-L-lysine + 2''-O-acetyl-ADP-ribose + nicotinamide (EC 2.3.1.286; RXN-15025)
   enzyme: protein acetyllysine N-acetyltransferase, encoded by SIR2 (YDL042C)
   enzyme: histone acetyllysine N-acetyltransferase, encoded by HST4 (YDR191W), HST3 (YOR025W), HST2 (YPL015C)
   follows step 5
2. nicotinamide + H2O => ammonium + nicotinate (EC 3.5.1.19; NICOTINAMID-RXN)
   enzyme: nicotinamidase, encoded by PNC1 (YGL037C); inhibited by ADP (noncompetitive), NAD+ (competitive), β-nicotinamide D-ribonucleotide (competitive), ADP-D-ribose (noncompetitive); Km nicotinamide 5.7 µM; evidence: experimental, PMID 4326215, 11816029
   enzyme: amidase, encoded by AMD2 (YDR242W)
3. nicotinate + 5-phospho-α-D-ribose 1-diphosphate + ATP + H2O => β-nicotinate D-ribonucleotide + diphosphate + ADP + phosphate (EC 6.3.4.21; NICOTINATEPRIBOSYLTRANS-RXN)
   enzyme: nicotinate phosphoribosyl transferase, encoded by NPT1 (YOR209C)
4. β-nicotinate D-ribonucleotide + ATP + H+ => diphosphate + nicotinate adenine dinucleotide (EC 2.7.7.18; NICONUCADENYLYLTRAN-RXN)
   enzyme: nicotinate nucleotide adenylyltransferase, encoded by NMA2 (YGR010W)
   enzyme: nicotinate nucleotide adenylyltransferase, encoded by NMA1 (YLR328W); activated by Ni2+; inhibited by Hg2+; Km β-nicotinate D-ribonucleotide 5000 µM, ATP 110 µM; evidence: experimental, PMID 3013296
5. ATP + nicotinate adenine dinucleotide + L-glutamine + H2O => H+ + L-glutamate + AMP + diphosphate + NAD+ (EC 6.3.5.1; NAD-SYNTH-GLN-RXN)
   enzyme: glutamine-dependent NAD synthase, encoded by QNS1 (YHR074W); evidence: experimental, PMID 4340699. Note: The glutamine-dependent NAD synthetase was purified to homogeneity from Saccharomyces cerevisiea and characterized in terms of physico-chemical and kinetic properties [PMID 4340699].

Genes (10): SIR2, HST4, HST3, HST2, PNC1, AMD2, NPT1, NMA2, NMA1, QNS1
